Overactivation, Neuronotransmitter release leads to Overactivation, muscle contraction
Key event relationship 605, AOP-Wiki
Upstream event: Overactivation, Neuronotransmitter release
Downstream event: Overactivation, muscle contraction

Part of:
- Axonal sodium channel modulation leading to acute mortality (AOP 96)